enabled by KKQ8 Scer
Organism: Saccharomyces cerevisiae S288C
Type: Gene Ontology causal activity model

Activities:
1. activity of KKQ8 [no data found: GO_REF:0000015]

Gene products: KKQ8